GIMAP1
Organism: Homo sapiens
Identifier: Q8WWP7
Protein name: GTPase IMAP family member 1

Regulation collected from pathway and interaction resources:
FOXP3 (Forkhead box protein P3) regulates transcription of GIMAP1 [HTRIdb; PMID 20554955]
Binding partners, no direction known: CLEC10A [HuRI, IntAct; PMID 32296183]

Intercellular roles and location: intracellular, transmembrane